MNXR164003: phosphatidylinositol dimannoside acyltransferase

Reaction: CoA (MNXM727276) + a 2-O-(6-O-acyl-alpha-D-mannosyl)-1-phosphatidyl-1D-myo-inositol (MNXM743993) = a 2-O-(alpha-D-mannosyl)-1-phosphatidyl-1D-myo-inositol (MNXM728278) + an acyl-CoA (MNXM729253)
Not balanced or not checked.
Compounds:
- CoA (MNXM727276; chebi:57287), C21H32N7O16P3S, charge -4, SMILES CC(C)(COP(=O)([O-])OP(=O)([O-])OC[C@H]1O[C@@H](N2C=NC3=C2N=CN=C3N)[C@H](O)[C@@H]1OP(=O)([O-])[O-])[C@@H](O)C(=O)NCCC(=O)NCCS
- a 2-O-(6-O-acyl-alpha-D-mannosyl)-1-phosphatidyl-1D-myo-inositol (MNXM743993; metacycM:Phosphatidyl-myo-inositol-6-acyl-mannose), C18H25O19P*3, charge -1, SMILES [*]C(=O)OC[C@H](COP(=O)([O-])O[C@H]1[C@H](O)[C@@H](O)[C@H](O)[C@@H](O)[C@H]1O[C@H]1O[C@H](COC([*])=O)[C@@H](O)[C@H](O)[C@@H]1O)OC([*])=O
- a 2-O-(alpha-D-mannosyl)-1-phosphatidyl-1D-myo-inositol (MNXM728278; metacycM:1-PHOSPHATIDYL-MYO-INOSITOL-2-MANNOSE), C17H26O18P*2, charge -1, SMILES [*]C(=O)OC[C@H](COP(=O)([O-])O[C@H]1[C@H](O)[C@@H](O)[C@H](O)[C@@H](O)[C@H]1O[C@H]1O[C@H](CO)[C@@H](O)[C@H](O)[C@@H]1O)OC([*])=O
- an acyl-CoA (MNXM729253; metacycM:ACYL-COA), C22H31N7O17P3S*, charge -4, SMILES [*]C(=O)SCCNC(=O)CCNC(=O)[C@H](O)C(C)(C)COP(=O)([O-])OP(=O)([O-])OC[C@H]1O[C@@H](N2C=NC3=C2N=CN=C3N)[C@H](O)[C@@H]1OP(=O)([O-])[O-]
EC numbers: 2.3.1.265 (phosphatidylinositol dimannoside acyltransferase)

The same reaction in each source database:
- MetaCyc RXN-18608: an acyl-CoA + a 2-O-(alpha-D-mannosyl)-1-phosphatidyl-1D-myo-inositol => a 2-O-(6-O-acyl-alpha-D-mannosyl)-1-phosphatidyl-1D-myo-inositol + coenzyme A
